fabp7b (ZFIN:ZDB-GENE-040614-4)
Organism: Danio rerio
Type: Gene Ontology causal activity model

Annotated activities:
- fabp7b has fatty acid binding [sequence similarity: PMID 15183304]